D-glycero-D-manno-heptose 7-phosphate biosynthesis in Escherichia coli O8 (strain IAI1)

Class: Carbohydrate biosynthesis

Sub-pathway: D-glycero-alpha-D-manno-heptose 7-phosphate and D-glycero-beta-D-manno-heptose 7-phosphate from sedoheptulose 7-phosphate
Step 1 of 1: Phosphoheptose isomerase, gene gmhA (ECIAI1_0262), UniProt B7M252, EC 5.3.1.28
  2 D-sedoheptulose 7-phosphate = D-glycero-alpha-D-manno-heptose 7-phosphate + D-glycero-beta-D-manno-heptose 7-phosphate [RHEA:27489]
  Cofactors: Zn(2+)
  Location: Cytoplasm
  Function: Catalyzes the isomerization of sedoheptulose 7-phosphate in D-glycero-D-manno-heptose 7-phosphate.
  Evidence for the pathway: by sequence model
